Integration of Cell Signalling Pathways into Higher Order Networks Sculpts Transcriptional Landscapes
Signal integration in TGF-β, WNT, and Hippo pathways. Liliana Attisano, et al. F1000Prime Rep. 2013;5:17. PMC3672943, Figure 1

A simplified schematic of Hippo, TGF-β and WNT pathway interactions is shown. Each of the indicated pathways converge on transcriptional modulators that act in the nucleus to regulate transcription of target genes by interacting with DNA-binding partners, a selection of which are indicated (lowest cluster). Extensive physical interactions between Smads, β-catenin and TAZ/YAP (nuclear halo of components) describe a network of extensive crosstalk that provides for contextual transcriptional responses. In the presence of Hippo pathway activity, TAZ/YAP are sequestered in the cytosol, where they limit both TGF-β and WNT-β-catenin activity.

Possible Homo sapiens genes, matched automatically to the figure's text: CTNNB1, RUNX2, TBX5, FOXH1
